# C1x-C8x:*-*:C1x+C5x-C8x+C8y; C1x-C8x:C8y+*-*+C8x:C1x-C8x; C5x-C8y:O5x+*-*+O2a:C1x+C8y-C8x+C8y; C8y-C8y:C1x+*-*+O5x:C8y+C8y-C8y+C8y; C8y-C8y:O6a+*-*+C8x:C8y+O7x-C8y+O2x; O5x-O5x:C5x+*-*+C8y:*-*
KEGG reaction class RC03113 (atom-type changes at the reaction centre, the different atoms and the matched atoms)

Substrate-product pairs
O-Methylsterigmatocystin / Aflatoxin B1
Dihydro-O-methylsterigmatocystin / Aflatoxin B2

Reactions
O-Methylsterigmatocystin + 2 [Reduced NADPH---hemoprotein reductase] + 2 Oxygen <=> Aflatoxin B1 + 2 [Oxidized NADPH---hemoprotein reductase] + H2O + Methanol + CO2 (R10319)
Dihydro-O-methylsterigmatocystin + 2 [Reduced NADPH---hemoprotein reductase] + 2 Oxygen <=> Aflatoxin B2 + 2 [Oxidized NADPH---hemoprotein reductase] + H2O + Methanol + CO2 (R10320)

Pathways
Aflatoxin biosynthesis (rn00254)
Metabolic pathways (rn01100)
Biosynthesis of secondary metabolites (rn01110)

Orthologs
aflatoxin B synthase [EC:1.14.14.117] (K17651)
